(2E,6E,10E)-geranylgeraniol + UTP = (2E,6E,10E)-geranylgeranyl phosphate + UDP + H(+)
Rhea reaction RHEA:63464

Left side:
- (2E,6E,10E)-geranylgeraniol [(E,E,E)-geranylgeraniol]: CHEBI:46762; formula C20H34O, charge 0; SMILES CC(C)=CCC/C(C)=C/CC/C(C)=C/CC/C(C)=C/CO
- UTP [UTP(4−)]: CHEBI:46398; formula C9H11N2O15P3, charge -4; SMILES O=c1ccn([C@@H]2O[C@H](COP(=O)([O-])OP(=O)([O-])OP(=O)([O-])[O-])[C@@H](O)[C@H]2O)c(=O)[nH]1
Right side:
- (2E,6E,10E)-geranylgeranyl phosphate [(2E,6E,10E)-geranylgeranyl phosphate(2−)]: CHEBI:144936; formula C20H33O4P, charge -2; SMILES CC(C)=CCC/C(C)=C/CC/C(C)=C/CC/C(C)=C/COP(=O)([O-])[O-]
- UDP [UDP(3−)]: CHEBI:58223; formula C9H11N2O12P2, charge -3; SMILES O=c1ccn([C@@H]2O[C@H](COP(=O)([O-])OP(=O)([O-])[O-])[C@@H](O)[C@H]2O)c(=O)[nH]1
- H(+) [hydron]: CHEBI:15378; formula H, charge 1; SMILES [H+]
Reaction SMILES (left to right): CC(C)=CCC/C(C)=C/CC/C(C)=C/CC/C(C)=C/CO.O=C1C=CN([C@@H]2O[C@H](COP(=O)([O-])OP(=O)([O-])OP(=O)([O-])[O-])[C@@H](O)[C@H]2O)C(=O)N1>>CC(C)=CCC/C(C)=C/CC/C(C)=C/CC/C(C)=C/COP(=O)([O-])[O-].O=C1C=CN([C@@H]2O[C@H](COP(=O)([O-])OP(=O)([O-])[O-])[C@@H](O)[C@H]2O)C(=O)N1.[H+]
Status: approved, chemically balanced.

Literature: PMID:8830051
